MNXR191637: reaction in the MetaNetX namespace

Reaction: previridicatumtoxin + a reduced flavin + O2 = viridicatumtoxin + an oxidized flavin + 2 H2O
Not balanced or not checked.
Compounds:
- previridicatumtoxin (MNXM1368249; metacycM:CPD-17871), C30H32NO10, charge -1, SMILES COC1=CC(O)=C2C(=C1)C(C/C=C(\C)CCC=C(C)C)=C1C(=C2O)C(=O)[C@]2(O)C(=O)C(C(N)=O)=C([O-])C[C@]2(O)[C@H]1O
- a reduced flavin (MNXM728238; chebi:62787), C12H11N4O2*, charge 0, SMILES [*]N1C2=CC(C)=C(C)C=C2NC2=C1NC(=O)NC2=O
- O2 (MNXM735438; chebi:15379), O2, charge 0, SMILES O=O
- viridicatumtoxin (MNXM1368296; chebi:85616), C30H31NO10, charge 0, SMILES COC1=CC(O)=C2C(O)=C3C(=O)[C@]4(O)C(=O)C(C(N)=O)=C(O)C[C@]4(O)[C@@H](O)C3=C3C[C@]4(C(C)=CCCC4(C)C)C1=C32
- an oxidized flavin (MNXM729100; chebi:60531), C12H8N4O2*, charge -1, SMILES [*]N1C2=CC(C)=C(C)C=C2N=C2C(=O)[N-]C(=O)N=C21
- H2O (WATER; mnx:WATER), H2O, charge 0, SMILES [H]O[H]
EC numbers: 1.14.19

The same reaction in each source database:
- MetaCyc RXN-16575: previridicatumtoxin + a reduced [NADPH-hemoprotein reductase] + dioxygen => viridicatumtoxin + an oxidized [NADPH-hemoprotein reductase] + 2 H2O
